enabled by myl1 Drer
GO-CAM causal activity model. Organism: Danio rerio.
Gene products: myl1

Activities:
1. activity of myl1 [mutant phenotype: PMID 30215711]
   is causally upstream of or within skeletal muscle tissue development [mutant phenotype: PMID 30215711]